E3 ubiquitin ligase: l(2)dtl (lethal-(2)-denticleless)
Species: Drosophila melanogaster
Database: UbiBrowser, known E3 ligase substrates
Description: E3 family: Other

Substrates (1):
- E2f1 (E2F transcription factor 1): PMID 22199232
